MNXR103691: RE2522

Reaction: Adrenochrome (MNXM1369372) + glutathione (MNXM490899) = 5-S-glutathionyl-adrenochrome hydroquinone (MNXM164349)
Mass and charge balanced.
Compounds:
- Adrenochrome (MNXM1369372; chebi:166544), C9H9NO3, charge 0, SMILES CN1CC(O)C2=CC(=O)C(=O)C=C21
- glutathione (MNXM490899; chebi:57925), C10H16N3O6S, charge -1, SMILES [NH3+][C@@H](CCC(=O)N[C@@H](CS)C(=O)NCC(=O)[O-])C(=O)[O-]
- 5-S-glutathionyl-adrenochrome hydroquinone (MNXM164349; biggM:CE5546), C19H25N4O9S, charge -1, SMILES CN1CC(O)C2=C1C=C([O-])C(O)=C2SC[C@H](N=C(O)CC[C@@H](N)C(=O)O)C(O)=NCC(=O)O

The same reaction in each source database:
- BiGG RE2522C (RE2522): 5-S-glutathionyl-adrenochrome hydroquinone = Reduced glutathione + Adrenochrome
- BiGG RE2522X (RE2522): 5-S-glutathionyl-adrenochrome hydroquinone = Adrenochrome + Reduced glutathione
- VMH RE2522C: Reduced glutathione + adrenochrome => 5-S-glutathionyl-adrenochrome hydroquinone
- VMH RE2522X: Reduced glutathione + adrenochrome => 5-S-glutathionyl-adrenochrome hydroquinone
